FRE3 (SGD:S000005908)
GO-CAM causal activity model. Organism: Saccharomyces cerevisiae S288C.

Annotated activities:
- FRE3 has ferric-chelate reductase activity [PMID 9726978]
- FRE3 acts in intracellular iron ion homeostasis [PMID 9726978]
- FRE3 acts in siderophore transport [PMID 9726978]
Other statements:
- FRE3 (located in fungal-type vacuole) [PMID 26928762]
- FRE3 (located in plasma membrane) [PMID 11120744]